Transcriptional regulation by RUNX2

Organism: Homo sapiens
Source: Reactome R-HSA-8878166

Parent pathway: Generic Transcription Pathway
Child pathways:
- Regulation of RUNX2 expression and activity
- RUNX2 regulates genes involved in differentiation of myeloid cells
- RUNX2 regulates bone development
- RUNX2 regulates genes involved in cell migration

RUNX2 (CBFA1 or AML3) transcription factor, similar to other RUNX family members, RUNX1 and RUNX3, can function in complex with CBFB (CBF-beta) (Kundu et al. 2002, Yoshida et al. 2002, Otto et al. 2002). RUNX2 mainly regulates transcription of genes involved in skeletal development (reviewed in Karsenty 2008). RUNX2 is involved in development of both intramembraneous and endochondral bones through regulation of osteoblast differentiation and chondrocyte maturation, respectively. RUNX2 stimulates transcription of the BGLAP gene (Ducy and Karsenty 1995, Ducy et al. 1997), which encodes Osteocalcin, a bone-derived hormone which is one of the most abundant non-collagenous proteins of the bone extracellular matrix (reviewed in Karsenty and Olson 2016). RUNX2 directly controls the expression of most genes associated with osteoblast differentiation and function (Sato et al. 1998, Ducy et al. 1999, Roce et al. 2005). RUNX2-mediated transcriptional regulation of several genes involved in GPCR (G protein coupled receptor) signaling is implicated in the control of growth of osteoblast progenitors (Teplyuk et al. 2009). RUNX2 promotes chondrocyte maturation by stimulating transcription of the IHH gene, encoding Indian hedgehog (Takeda et al. 2001, Yoshida et al. 2004). Germline loss-of-function mutations of the RUNX2 gene are associated with cleidocranial dysplasia syndrome (CCD), an autosomal skeletal disorder (reviewed in Jaruga et al. 2016). The function of RUNX2 is frequently disrupted in osteosarcoma (reviewed in Mortus et al. 2014). Vitamin D3 is implicated in regulation of transcriptional activity of the RUNX2:CBFB complex (Underwood et al. 2012).
RUNX2 expression is regulated by estrogen signaling, and RUNX2 is implicated in breast cancer development and metastasis (reviewed in Wysokinski et al. 2014). Besides estrogen receptor alpha (ESR1) and estrogen-related receptor alpha (ERRA) (Kammerer et al. 2013), RUNX2 transcription is also regulated by TWIST1 (Yang, Yang et al. 2011), glucocorticoid receptor (NR3C1) (Zhang et al. 2012), NKX3-2 (BAPX1) (Tribioli and Lufkin 1999, Lengner et al. 2005), DLX5 (Robledo et al. 2002, Lee et al. 2005) and MSX2 (Lee et al. 2005). RUNX2 can autoregulate, by directly inhibiting its own transcription (Drissi et al. 2000). Several E3 ubiquitin ligases target RUNX2 for proteasome-mediated degradation: STUB1 (CHIP) (Li et al. 2008), SMURF1 (Zhao et al. 2003, Yang et al. 2014), WWP1 (Jones et al. 2006), and SKP2 (Thacker et al. 2016). Besides formation of RUNX2:CBFB heterodimers, transcriptional activity of RUNX2 is regulated by binding to a number of other transcription factors, for example SOX9 (Zhou et al. 2006, TWIST1 (Bialek et al. 2004) and RB1 (Thomas et al. 2001).
RUNX2 regulates expression of several genes implicated in cell migration during normal development and bone metastasis of breast cancer cells. RUNX2 stimulates transcription of the ITGA5 gene, encoding Integrin alpha 5 (Li et al. 2016) and the ITGBL1 gene, encoding Integrin beta like protein 1 (Li et al. 2015). RUNX2 mediated transcription of the MMP13 gene, encoding Colagenase 3 (Matrix metalloproteinase 13), is stimulated by AKT mediated phosphorylation of RUNX2 (Pande et al. 2013). RUNX2 is implicated in positive regulation of AKT signaling by stimulating expression of AKT-activating TORC2 complex components MTOR and RICTOR, which may contribute to survival of breast cancer cells (Tandon et al. 2014).
RUNX2 inhibits CDKN1A transcription, thus preventing CDKN1A-induced cell cycle arrest. Phosphorylation of RUNX2 by CDK4 in response to high glucose enhances RUNX2-mediated repression of the CDKN1A gene in endothelial cells (Pierce et al. 2012). In mice, Runx2-mediated repression of Cdkn1a may contribute to the development of acute myeloid leukemia (AML) (Kuo et al. 2009). RUNX2 can stimulate transcription of the LGALS3 gene, encoding Galectin-3 (Vladimirova et al. 2008, Zhang et al. 2009). Galectin 3 is expressed in myeloid progenitors and its levels increase during the maturation process (Le Marer 2000).
For a review of RUNX2 function, please refer to Long 2012 and Ito et al. 2015.
Evidence (PubMed): 19020999, 17142326, 15030764, 10816326, 11230154, 9182762, 26060017, 24479521, 24924170, 26967290, 15107406, 12434152, 12000792, 25592647, 22422618, 10215629, 26404249, 19179305, 15703179, 12434156, 7891679, 22189423, 16115867, 27317874, 22189971, 21931630, 21913213, 10572046, 27272193, 18625716, 11545733, 16000302, 9794229, 18438928, 11857736, 23403054, 18767962, 10911365, 23389849

Steps, following the curated links (steps without a link are placed after those that make their inputs):

Step 1. RUNX2 binds CBFB
RUNX2 (CBFA1 or AML3) forms a complex with CBFB. RUNX2 gene mutations are the cause of cleidocranial dysplasia and some of the mutations are predicted to affect RUNX2 interaction with CBFB (Otto et al. 1997, Lee et al. 1997, Otto et al. 2002). In mouse cleidocranial dysplasia models, the physical and functional interaction between Runx2 and Cbfb was demonstrated to play a critical role in bone development (Kundu et al. 2002, Yoshida et al. 2002, Chen et al. 2014).
Inputs: RUNX2 + CBFB
Outputs: RUNX2:CBFB
Takes place in: nucleoplasm
Where:
  RUNX2 = any of RUNX2-P1, RUNX2-P2
  RUNX2:CBFB = complex of RUNX2, CBFB
Evidence (PubMed): 9182764, 24850862, 12434156, 12434152, 11857736, 9207800
Follows, from another pathway: RUNX2 translocates to the nucleus (in Regulation of RUNX2 expression and activity)
Next: step 3, step 5, step 2
Leads on, in another pathway, to: RUNX2 binds SMAD1 in the nucleus (in RUNX2 regulates bone development); RUNX2:CBFB binds the LGALS3 gene promoter (in RUNX2 regulates genes involved in differentiation of myeloid cells); RUNX2:CBFB binds BGLAP gene promoter (in RUNX2 regulates osteoblast differentiation); RUNX2:CBFB binds the ITGBL1 gene promoter (in RUNX2 regulates genes involved in cell migration); RUNX2:CBFB binds the ITGA5 gene promoter (in RUNX2 regulates genes involved in cell migration); RUNX2 binds tyrosine phosphorylated YAP1 (in RUNX2 regulates osteoblast differentiation); RUNX2 and SP7 bind the UCMA gene promoter (in RUNX2 regulates osteoblast differentiation); Activated ERKs phosphorylate RUNX2 (in RUNX2 regulates osteoblast differentiation); RUNX2 binds SMURF1 gene (in Regulation of RUNX2 expression and activity); RUNX2 binds the IHH gene promoter (in RUNX2 regulates chondrocyte maturation); Activated AKT phosphorylates RUNX2 (in RUNX2 regulates genes involved in cell migration)

Step 2. CDK4 phosphorylates RUNX2
In endothelial cells, in response to high glucose, probably via glucose-mediated upregulation of CCND1 (cyclin D1) transcription, activated CDK4 phosphorylates RUNX2 on serine residue S451 (S451 in RUNX2-P2 isoform transcribed from the proximal P2 promoter matches S465 in RUNX2-P1 isoform transcribed from the distal P1 promoter). CDK4-mediated phosphorylation is assumed to happen in the context of the RUNX2:CBFB complex, as phosphorylation at S451 does not affect RUNX2 binding to CBFB (Wee et al. 2002). RUNX2 phosphorylated at S451 shows increased binding to target promoters, CDKN1A (p21) in particular, which enhances RUNX2-mediated repression of CDKN1A transcription (Pierce et al. 2012). Phosphorylation of RUNX2 at S451 also enhances binding of the RUNX2:CBFB complex to the osteocalcin gene promoter (Wee et al. 2002).
Phosphorylation of RUNX2-P1 serine site S465 (corresponds to mouse Runx2-P1 serine residue S472) by the CDK4:CCND1 complex has been reported to target RUNX2 for ubiquitination and proteasome-mediated degradation, but the responsible ubiquitin ligase has not been identified (Shen et al. 2006). BMP2 signaling was reported to interfere with CDK4-induced RUNX2 protein degradation (Shu et al. 2011). Parathyroid hormone-related protein (PTHLH, also known as PTHrP) is implicated in positive regulation of CCND1-mediated degradation of RUNX2 (Zhang et al. 2009).
Inputs: RUNX2:CBFB + ATP
Outputs: ADP + p-S451-RUNX2:CBFB
Takes place in: nucleoplasm
Catalyst: Cyclin D1:Cdk4, cyclin-dependent protein serine/threonine kinase activity (active unit: Cdk4) (EC 2.7.11.22)
Where:
  p-S451-RUNX2:CBFB = complex of p-S451-RUNX2, CBFB
  p-S451-RUNX2 = any of p-S465-RUNX2-P1, p-S451-RUNX2-P2
  p-S465-RUNX2-P1: with O-phospho-L-serine at 465
  p-S451-RUNX2-P2: with O-phospho-L-serine at 451
  Cyclin D1:Cdk4 = complex of Cdk4, CCND1
Evidence (PubMed): 16613857, 21984813, 21913213, 12231506, 19351720
Follows, from another pathway: Formation of CDK4/6:CCND complexes (in Cyclin D associated events in G1)
Next: step 3
Leads on, in another pathway, to: RUNX2:CBFB binds BGLAP gene promoter (in RUNX2 regulates osteoblast differentiation)

Step 3. RUNX2 binds CDKN1A gene promoter
RUNX2, presumably in complex with at least CBFB, binds to at least two of the three RUNX2-binding sites in the promoter of the CDKN1A (p21) gene. CDK4-mediated phosphorylation of RUNX2 enhances binding of RUNX2 to the CDKN1A promoter (Pierce et al. 2012). The complex of RUNX2 and HDAC6 is also implicated in regulation of the CDKN1A promoter (Westendorf et al. 2002).
Inputs: (p-S451-RUNX2:CBFB,RUNX2:CBFB,RUNX2:HDAC6) + p21 gene (CDKN1A)
Outputs: (p-S451-RUNX2:CBFB,RUNX2:CBFB,RUNX2:HDAC6):CDKN1A gene
Takes place in: nucleoplasm
Where:
  (p-S451-RUNX2:CBFB,RUNX2:CBFB,RUNX2:HDAC6) = any of RUNX2:CBFB, RUNX2:HDAC6, p-S451-RUNX2:CBFB
  RUNX2:HDAC6 = complex of RUNX2, HDAC6
  (p-S451-RUNX2:CBFB,RUNX2:CBFB,RUNX2:HDAC6):CDKN1A gene = complex of (p-S451-RUNX2:CBFB,RUNX2:CBFB,RUNX2:HDAC6), p21 gene (CDKN1A)
Evidence (PubMed): 12391164, 21913213
Follows, from another pathway: RUNX2 binds HDAC6 (in RUNX2 regulates osteoblast differentiation)
Next: step 4

Step 4. CDKN1A gene expression is inhibited by RUNX2
Binding of RUNX2 to the CDKN1A gene promoter inhibits CDKN1A transcription, thus preventing CDKN1A-induced cell cycle arrest. Phosphorylation of RUNX2 by CDK4 in response to high glucose enhances RUNX2-mediated repression of the CDKN1A gene in endothelial cells (Pierce et al. 2012). HDAC6, which forms a complex with RUNX2, may contribute to RUNX2-mediated repression of CDKN1A in developing osteoblasts (Westendorf et al. 2002). In mice, Runx2-mediated repression of Cdkn1a may contribute to the development of acute myeloid leukemia (AML) (Kuo et al. 2009).
Inputs: p21 gene (CDKN1A)
Outputs: CDKN1A
Takes place in: nucleoplasm
Inhibited by: (p-S451-RUNX2:CBFB,RUNX2:CBFB,RUNX2:HDAC6):CDKN1A gene (active unit: (p-S451-RUNX2:CBFB,RUNX2:CBFB,RUNX2:HDAC6))
Evidence (PubMed): 12391164, 21913213, 19179305

Step 5. CDK1 phosphorylates RUNX2
RUNX2, presumably in complex with CBFB, can be phosphorylated by the complex of CDK1 and cyclin B. The interaction was demonstrated between endogenous human RUNX2 and CDK1:CCNB1. It was also shown in human cells that RUNX2 undergoes CDK1:CCNB1-mediated phosphorylation on serine residue S451 of RUNX2-P2 isoform. This residue corresponds to the mouse Runx-P1 serine residue S472 (Qiao et al. 2006, Rajgopal et al. 2007). At mitotic exit, RUNX2 is dephosphorylated by unidentified PP1 or PP2A phosphatase (Rajgopal et al. 2007).
Inputs: RUNX2:CBFB + ATP
Outputs: ADP + p-S451-RUNX2:CBFB
Takes place in: nucleoplasm
Catalyst: CCNB1:p-T161-CDK1, cyclin-dependent protein serine/threonine kinase activity (EC 2.7.11.22)
Where:
  CCNB1:p-T161-CDK1 = complex of CCNB1, p-T161-CDK1
  p-T161-CDK1: with O-phospho-L-threonine at 161
Evidence (PubMed): 17171635, 16407259
Follows, from another pathway: Dephosphorylation of nuclear Cyclin B1:phospho-Cdc2 (Thr 14, Tyr15) complexes by Cdc25 phosphatases (in Cyclin A/B1/B2 associated events during G2/M transition)

Step 6. PPM1D dephosphorylates RUNX2
PPM1D (Wip1), a serine/threonine phosphatase, dephosphorylates RUNX2 on serine residue S432. Since it has not been tested whether S432 affects bindng of RUNX2 to CBFB, PPM1D is shown to dephosphorylate RUNX2 in the context of its complex with CBFB. The kinase responsible for RUNX2 phosphorylation at S432 is not known. PPM1D-mediated dephosphorylation of RUNX2 promotes RUNX2-mediated transcriptional activation of BAX and may play an important role in inducing apoptosis in TP53 negative tumor cells (Goloudina, Tanoue et al. 2012, Goloudina, Mazur et al. 2012).
Inputs: p-S432-RUNX2:CBFB + H2O
Outputs: PPi + RUNX2:CBFB
Takes place in: nucleoplasm
Catalyst: PPM1D, protein serine/threonine kinase activity (EC 2.7.11.-)
Where:
  p-S432-RUNX2:CBFB = complex of p-S432-RUNX2, CBFB
  p-S432-RUNX2 = any of p-S432-RUNX2-P1, p-S418-RUNX2-P2
  p-S432-RUNX2-P1: with O-phospho-L-serine at 432
  p-S418-RUNX2-P2: with O-phospho-L-serine at 418
Evidence (PubMed): 22544321, 22065775
Next: step 7

Step 7. RUNX2 binds BAX gene promoter
RUNX2, presumably in complex with CBFB, binds the promoter of the BAX gene (Eliseev et al. 2008, Goloudina, Tanoue et al. 2012, Goloudina, Mazur et al. 2012). Signaling downstream of BMP2 promotes RUNX2-mediated activation of the BAX gene transcription (Eliseev et al. 2008). Dephosphorylation of RUNX2 serine residue S432 by the PPM1D (WIP1) serine/threonine phosphatase promotes association of RUNX2 with the BAX promoter (Goloudina, Tanoue et al. 2012, Goloudina, Mazur et al. 2012).
Inputs: RUNX2:CBFB + BAX gene
Outputs: RUNX2:CBFB:BAX gene
Takes place in: nucleoplasm
Activators (+): BMP2 dimer [extracellular region]
Where:
  RUNX2:CBFB:BAX gene = complex of RUNX2:CBFB, BAX gene
  BMP2 dimer = complex of 2 BMP2
Evidence (PubMed): 22544321, 22065775, 18223689
Next: step 8

Step 8. BAX gene expression is stimulated by RUNX2
BAX gene transcription is directly stimulated by binding of RUNX2, presumably in complex with CBFB, to RUNX2 response elements in the BAX promoter (Eliseev et al. 2008, Goloudina, Tanoue et al. 2012, Goloudina, Mazur et al. 2012).
Inputs: BAX gene [nucleoplasm]
Outputs: BAX [cytosol]
Activators (+): RUNX2:CBFB:BAX gene [nucleoplasm] (active unit: RUNX2:CBFB)
Evidence (PubMed): 22544321, 22065775, 18223689

Step 9. RUNX2 binds HAND2
Based on studies in mice, RUNX2 binds to the basic helix-loop-helix (bHLH) protein HAND2. The interaction involves the N-terminal part of HAND2 and the Runt DNA binding domain of RUNX2. Interaction with HAND2 prevents binding of RUNX2 to the DNA, thus inhibiting transcriptional activation of RUNX2 target genes. HAND1 is also able to bind to RUNX2 and inhibit binding of RUNX2 to the DNA, but this interaction is not considered to be physiologically relevant as RUNX2 and HAND1 are not coexpressed in vivo, and targeted deletion of Hand1 in mice does not lead to skeletal defects. Mice hypomorphic for a mutant Hand2 allele, however, show abnormal membranous bone phenotype, accompanied with elevated Runx2 expression and precocious and accelerated osteoblast differentiation (Funato et al. 2009).
In mouse tissues, Hand2 expression is also associated with Runx2 downregulation (Funato et al. 2009, Barron et al. 2011). This could be due to the suggested Hand2-mediated transcriptional repression of Dlx5 and Dlx6, two transcription factors involved in stimulation of Runx2 expression (Barron et al. 2011).
Inputs: RUNX2 + HAND2
Outputs: RUNX2:HAND2
Takes place in: nucleoplasm
Where:
  RUNX2:HAND2 = complex of RUNX2, HAND2
Evidence (PubMed): 21558373, 19144722
Follows, from another pathway: RUNX2 translocates to the nucleus (in Regulation of RUNX2 expression and activity)

Step 10. RUNX2 binds TWIST1,(TWIST2)
Based on studies in mice, TWIST1 and TWIST2 can bind, via their TWIST domain, to the Runt DNA binding domain of RUNX2. Binding to TWIST1 or TWIST2 inhibits transactivation activity of RUNX2 and delays the onset of osteoblast differentiation (Bialek et al. 2004). In addition, binding of RUNX2 to TWIST1 inhibits TWIST1-mediated induction of FGFR2 transcription (Lu et al. 2012). The interplay of RUNX2 and TWIST1 is implicated in the differentiation of odontoblasts (Li et al. 2011).
Inputs: RUNX2 + TWIST1,TWIST2
Outputs: RUNX2:TWIST1,TWIST2
Takes place in: nucleoplasm
Where:
  TWIST1,TWIST2 = any of TWIST1, TWIST2
  RUNX2:TWIST1,TWIST2 = complex of RUNX2, TWIST1,TWIST2
Evidence (PubMed): 15030764, 21677079, 22972545
Follows, from another pathway: RUNX2 translocates to the nucleus (in Regulation of RUNX2 expression and activity)

Step 11. RUNX2 binds SOX9
SOX9 binds to RUNX2 and represses its transcriptional activity (Zhou et al. 2006).
Inputs: RUNX2 + SOX9
Outputs: RUNX2:SOX9
Takes place in: nucleoplasm
Where:
  RUNX2:SOX9 = complex of RUNX2, SOX9
Evidence (PubMed): 17142326
Follows, from another pathway: RUNX2 translocates to the nucleus (in Regulation of RUNX2 expression and activity)

Members (sub-pathways included) (106): ABL1, ADRM1, AKT1, AKT2, AKT3, AR, BAX, BGLAP, BMP2, CBFB, CCNB1, CCND1, CDK1, CDK4, CDKN1A, COL1A1, CUL1, DLX5, DLX6, ESR1, ESRRA, GLI2, GLI3, GSK3B, HAND2, HDAC3, HDAC4, HDAC6, HES1, HEY1, HEY2, HIVEP3, IHH, ITGA5, ITGBL1, LGALS3, MAF, MAPK1, MAPK3, MMP13, MSX2, NKX3-2, NR3C1, PPARGC1A, PPARGC1B, PPM1D, PSMA1, PSMA2, PSMA3, PSMA4, PSMA5, PSMA6, PSMA7, PSMB1, PSMB2, PSMB3, PSMB4, PSMB5, PSMB6, PSMB7, PSMC1, PSMC2, PSMC3, PSMC4, PSMC5, PSMC6, PSMD1, PSMD11, PSMD12, PSMD13, PSMD14, PSMD2, PSMD3, PSMD6, PSMD7, PSMD8, RB1, RBM14, RBX1, RPS27A, RUNX1, RUNX2, SATB2, SEM1, SKP1, SKP2, SMAD1, SMAD4, SMAD6, SMURF1, SOX9, SP7, SRC, STAT1, STUB1, TWIST1, TWIST2, UBA52, UBB, UBC, UCMA, WWP1, WWTR1, YAP1, YES1, ZNF521